AMP biosynthesis via de novo pathway in Vibrio cholerae serotype O1 (strain ATCC 39541 / Classical Ogawa 395 / O395)

Class: Purine metabolism

Sub-pathway: AMP from IMP
Step 1 of 2: Adenylosuccinate synthetase, gene purA (VC0395_A2180), UniProt A5F534, EC 6.3.4.4
  IMP + L-aspartate + GTP = N(6)-(1,2-dicarboxyethyl)-AMP + GDP + phosphate + 2 H(+) [RHEA:15753]
  Cofactors: Mg(2+)
  Location: Cytoplasm
  Evidence for the pathway: by sequence model
Step 2 of 2: Adenylosuccinate lyase, gene purB (VC0395_A0644), UniProt A0A0H3AL67, EC 4.3.2.2
  N(6)-(1,2-dicarboxyethyl)-AMP => fumarate + AMP [RHEA:16853]
  (2S)-2-[5-amino-1-(5-phospho-beta-D-ribosyl)imidazole-4-carboxamido]succinate => 5-amino-1-(5-phospho-beta-D-ribosyl)imidazole-4-carboxamide + fumarate [RHEA:23920]
  (2S)-2-amino-2'-deoxyadenylo-succinate => dZMP + fumarate [RHEA:67636] PMID:33926955
  Function: Catalyzes two reactions in de novo purine nucleotide biosynthesis. Catalyzes the breakdown of 5-aminoimidazole- (N-succinylocarboxamide) ribotide (SAICAR or 2-[5-amino-1-(5-phospho-beta-D-ribosyl)imidazole-4-carboxamido]succinate) to 5-aminoimidazole-4-carboxamide ribotide (AICAR or 5-amino-1-(5-phospho-beta-D-ribosyl)imidazole-4-carboxamide) and fumarate, and of adenylosuccinate (ADS or N(6)-(1,2-dicarboxyethyl)-AMP) to adenosine monophosphate (AMP) and fumarate.
  Function: (Microbial infection) Catalyzes the conversion of 2-amino-2'-deoxyadenylo-succinate to dZMP and fumarate, when the bacterium is infected by a phage that produces the substrate of this reaction, a step in the synthesis of dZTP (2-amino-2'-deoxyadenosine 5'-triphosphate), which is a nucleotide then used by the phage as a DNA polymerase substrate.
  Evidence for the pathway: by similarity
